Text mining of the figure suggests these Mus musculus genes: Tme, Apcs, Th

Caption: Regulation of MDSCs in the TME by .NO. (A,B) Granulocytic MDSC (G-MDSC) and monocytic MDSC (Mo-MDSC) inhibit T cell function via the eNOS-mediated generation of peroxynitrite and iNOS-mediated generation of .NO, respectively. (C) Tumor infiltrating MDSCs inhibit T cell function via DNA fragmentation and induction of the p53 pathway in CD8+ T cells via an iNOS-dependent pathway.
Paper: Regulation of T Cells in Cancer by Nitric Oxide. Inesa Navasardyan, et al. Cells. 2021 Oct;10(10):2655. PMC8534057, F5
Pathway figure: T Cells in Cancer by Nitric Oxide
